Anti-dopaminergic activity leading to mammary adenomas and carcinomas in the SD rat
Adverse outcome pathway 170, AOP-Wiki. Short name: Anti-dopaminergic activity and mammary tumors

Abstract:
This putative adverse outcome pathway (AOP) outlines potential key events leading to a tumor outcome in standard carcinogenicity models. This information is based largely on modes of action described previously in cited literature sources and is intended as a resource template for AOP development and data organization. Presentation in this Wiki does not indicate EPA acceptance of a particular pathway for a given reference agent, only that the information has been proposed in some manner. In addition, this putative AOP relates to the model species indicated and does not directly address issues of human relevance.

Events in order:
1. Key event: Decreased, Dopaminergic activity [cellular level]
2. Key event: Increased, prolactin secretion [tissue level]
3. Key event: Increased, latency period [individual level]
4. Key event: Increased, hyperplasia (mammary gland) [tissue level]
5. Adverse outcome: Increased, Adenomas/carcinomas (mammary) [tissue level]

Causal links:
- Increased, prolactin secretion leads to Increased, hyperplasia (mammary gland) (adjacent, evidence high)
- Decreased, Dopaminergic activity leads to Increased, prolactin secretion (non-adjacent, evidence high)
- Increased, latency period leads to Increased, Adenomas/carcinomas (mammary) (non-adjacent, evidence moderate)
- Increased, hyperplasia (mammary gland) leads to Increased, latency period (non-adjacent, evidence moderate)
- Increased, hyperplasia (mammary gland) leads to Increased, Adenomas/carcinomas (mammary) (non-adjacent, evidence moderate)

Prototypical stressors: Haloperidol (CAS 52-86-8); Reserpine (CAS 50-55-5)

Taxa (evidence): SD rat (high)
Sex: Female (high)

References:
1. O'Connor, J. C., Davis, L. G., Frame, S. R., and Cook, J. C. (2000). Detection of dopaminergic modulators in a tier I screening battery for identifying endocrine-active compounds (EACs). Reproductive toxicology 14(3), 193-205.
2. Rudmann, D., Cardiff, R., Chouinard, L., Goodman, D., Kuttler, K., Marxfeld, H., Molinolo, A., Treumann, S., Yoshizawa, K., Inhand Mammary, Z. s. P., and Clitoral Gland Organ Working, G. (2012). Proliferative and nonproliferative lesions of the rat and mouse mammary, Zymbal's, preputial, and clitoral glands. Toxicologic pathology 40(6 Suppl), 7S-39S, 10.1177/0192623312454242.